Nkain3 (MGI:MGI:2444830)
Organism: Mus musculus
Type: Gene Ontology causal activity model

Other statements:
- Nkain3 (located in membrane (part of adipocyte)) [direct assay: PMID 17606467]